Organism: Homo sapiens
Assembly: Heterotetramer

Components:
1. GINS1 (DNA replication complex GINS protein PSF1, UniProt Q14691), 1 copy
2. GINS4 (DNA replication complex GINS protein SLD5, UniProt Q9BRT9), 1 copy
3. GINS3 (DNA replication complex GINS protein PSF3, UniProt Q9BRX5), 1 copy
4. GINS2 (DNA replication complex GINS protein PSF2, UniProt Q9Y248), 1 copy

Reactome: R-HSA-176952
PDB structures: 2q9q, 2eho
hu.MAP: huMAP3_05447.1
Evidence: physical interaction evidence used in manual assertion (ECO:0000353); wwpdb:2e9x
References: PMID 17557111, PMID 17467990, PMID 28071757

Complex: GINS complex
Complex Portal accession: CPX-787
Also called: Go, Ichi, Ni and San complex; Sld5-Psf1-Psf2-Psf3 complex

Required for the initiation of replication and for replication fork progression, mediating interactions with replication factors. Binds to and enhances the enzymatic function of the MCM helicase (CPX-2940) during the initiation and elongation stages of replication. Core component of the replicative helicase CMG (CPX-4526) complex that serves as the replicative helicase unwinding duplex DNA ahead of moving replication fork during chromosome duplication. Also appears to interact with and stimulate the polymerase activities of DNA polymerase epsilon complex (CPX-2108) and the DNA polymerase alpha:primase complex (CPX-2087).

Properties: The four subunits of GINS complex are homologous and consist of two domains each: an alpha-helical and a beta-strand domains. They contact each other mainly through alpha-helices to form a horseshoe shape. Can form dimers of tetramers in solution. MW= 100 kDa

Gene Ontology: GINS complex (GO:0000811); nucleus (GO:0005634); single-stranded DNA binding (GO:0003697); DNA replication (GO:0006260)